Organism: Homo sapiens
Source: HGNC, mainclass

Members (4):
1. ELAVL1, ELAVL2, ELAVL3, ELAVL4

Category: ELAV like RNA binding protein family